A KEGG ortholog group

Name of this ortholog: GRAS family protein RAD1
KEGG ortholog K27752
Symbol: RAD1

## Genes in model organisms
Oryza sativa japonica (Japanese rice): 107281671
